MNXR150149: R08148

Reaction: H(+) + methyl (2E,6E)-farnesoate + O2 + NADPH = juvenile hormone III + NADP(+) + H2O
Mass and charge balanced.
Compounds:
- H(+) (MNXM1; mnx:PROTON), H, charge 1, SMILES [H+]
- methyl (2E,6E)-farnesoate (MNXM5369; chebi:80535), C16H26O2, charge 0, SMILES COC(=O)/C=C(\C)CC/C=C(\C)CCC=C(C)C
- O2 (MNXM735438; chebi:15379), O2, charge 0, SMILES O=O
- NADPH (MNXM738702; chebi:57783), C21H26N7O17P3, charge -4, SMILES NC(=O)C1=CN([C@@H]2O[C@H](COP(=O)([O-])OP(=O)([O-])OC[C@H]3O[C@@H](N4C=NC5=C4N=CN=C5N)[C@H](OP(=O)([O-])[O-])[C@@H]3O)[C@@H](O)[C@H]2O)C=CC1
- juvenile hormone III (MNXM2685; chebi:27493), C16H26O3, charge 0, SMILES COC(=O)/C=C(\C)CC/C=C(\C)CC[C@H]1OC1(C)C
- NADP(+) (MNXM5; chebi:58349), C21H25N7O17P3, charge -3, SMILES NC(=O)C1=CC=C[N+]([C@@H]2O[C@H](COP(=O)([O-])OP(=O)([O-])OC[C@H]3O[C@@H](N4C=NC5=C4N=CN=C5N)[C@H](OP(=O)([O-])[O-])[C@@H]3O)[C@@H](O)[C@H]2O)=C1
- H2O (WATER; mnx:WATER), H2O, charge 0, SMILES [H]O[H]
EC numbers: 1.14.13.-

The same reaction in each source database:
- ModelSEED rxn11534 (R08148): NADPH + O2 + H+ + Methyl farnesoate = H2O + NADP + Juvenile hormone III
